Translation in Escherichia coli BL21(DE3)
Subsystem of iECD_1391, a genome-scale metabolic model of Escherichia coli BL21(DE3). It holds 1 reaction and 1 gene.

reaction | equation | compartment | EC | gene rule | PMID
PSUDS: Pseudouridylate synthase | 2 H+ + Alpha-D-Ribose 5-phosphate + Uracil => H2O + Pseudouridine 5 phosphate C9H11N2O9P | cytosol | - | rluD | -